Organism: Archaeoglobus fulgidus (strain ATCC 49558 / DSM 4304 / JCM 9628 / NBRC 100126 / VC-16)

Sub-pathway: L-homocysteine from S-adenosyl-L-homocysteine
Step 1 of 1: Adenosylhomocysteinase, gene ahcY (AF_2000), UniProt O28279, EC 3.13.2.1
  S-adenosyl-L-homocysteine + H2O = L-homocysteine + adenosine [RHEA:21708]
  Cofactors: NAD(+)
  Location: Cytoplasm
  Evidence for the pathway: by sequence model

Pathway: L-homocysteine biosynthesis (amino-acid biosynthesis) in Archaeoglobus fulgidus (strain ATCC 49558 / DSM 4304 / JCM 9628 / NBRC 100126 / VC-16).
